EC 1.1.1.24: quinate/shikimate dehydrogenase (NAD+) (BRENDA) (part 1 of 2)
Reaction: L-quinate + NAD+ = 3-dehydroquinate + NADH + H+
Class: Oxidoreductases > Acting on the CH-OH group of donors > With NAD+ or NADP+ as acceptor
Synonyms: cgl0424, CglQSDH, dehydrogenase, quinate, More, NAD+-dependent QDH, NAD+-dependent quinate dehydrogenase, PoptrQDH2, QDH, QDH2, quinate 5-dehydrogenase, quinate dehydrogenase, quinate/shikimate dehydrogenase, quinate: oxidoreductase, quinate:NAD oxidoreductase, quinate:NAD+ 5-oxidoreductase, quinic dehydrogenase
KEGG pathways: Biosynthesis of secondary metabolites; Phenylalanine, tyrosine and tryptophan biosynthesis
MetaCyc pathways: quinate degradation II; shikimate degradation II

Protein in Corynebacterium glutamicum: ORF Cgl0424 [Schoepe 2008]; aroE (Q9X5C9) [Höppner 2013]
Natural substrates and products in Corynebacterium glutamicum: L-quinate + NAD+ <=> 3-dehydroquinate + NADH + H+ (QDH plays a key role in the quinate-degradation pathway) [Schoepe 2008]; shikimate + NAD+ <=> 3-dehydroshikimate + NADH + H+ [Schoepe 2008]; L-quinate + NAD+ <=> 3-dehydroquinate + NADH + H+ (the enzyme is involved in the catabolic quinate metabolism required for the degradation of lignin) [Höppner 2013]
Substrates and products in Corynebacterium glutamicum: L-quinate + NAD+ <=> 3-dehydroquinate + NADH + H+ (Thr88 and Thr221 are involved in quinate binding) [Schoepe 2008]; structure of the potential binding site of quinate and shikimate includign the the completely conserved residues Lys92 and Asp102, overview. The crystal structure reveals that in contrast to shikimate, quinate forms a hydrogen bond to the NAD+. In addition, the hydroxyl group of a conserved active-site threonine hydrogen binds to quinate more effectively than to shikimate. Also, the hydroxyl group of a conserved tyrosine approaches the carboxylate group of quinate more closely than it does the carboxylate group of shikimate, active site structure, overview [Schoepe 2008]; L-quinate + NAD+ <=> 3-dehydroquinate + NADH + H+ (the enzyme also shows activity with shikimate. Clear substrate preference of the enzyme for quinate compared with shikimate both at the pH optimum and in a physiological pH range. The enzyme is strictly NAD(H) dependent) [Höppner 2013]; shikimate + NAD+ <=> 3-dehydroshikimate + NADH + H+ (the enzyme also shows high activity with quinate. Clear substrate preference of the enzyme for quinate compared with shikimate both at the pH optimum and in a physiological pH range. The enzyme is strictly NAD(H) dependent) [Höppner 2013]
Cofactors in Corynebacterium glutamicum: NAD+ (dependent on, 300fold higher activity compared to NADP+) [Schoepe 2008]; NADH (binding site structure, overview) [Schoepe 2008]; NAD+ (strictly dependent on) [Höppner 2013]; NADH (strictly dependent on) [Höppner 2013]
KM in Corynebacterium glutamicum: 10.2 mM for L-quinate (pH 9.0, 30°C) [Schoepe 2008]; 46.6 mM for shikimate (pH 10.0, 30°C) [Schoepe 2008]; 0.13 mM for NAD+ (30°C, pH 7.5) [Höppner 2013]; 0.28 mM for NAD+ (30°C, pH 9.0-9.5, cosubstrate: quinate) [Höppner 2013]; 0.46 mM for NAD+ (30°C, pH 10.0-10.5, cosubstrate: shikimate) [Höppner 2013]; 0.87 mM for NAD+ (30°C, pH 7.5) [Höppner 2013]; 1.6 mM for L-quinate (30°C, pH 7.5) [Höppner 2013]; 2.4 mM for L-quinate (30°C, pH 9.0-9.5) [Höppner 2013]; 10.2 mM for shikimate (30°C, pH 7.5) [Höppner 2013]; 53.9 mM for shikimate (30°C, pH 10.0-10.5) [Höppner 2013]
kcat in Corynebacterium glutamicum: 61.9 s-1 for L-quinate (pH 9.0, 30°C) [Schoepe 2008]; 85.2 s-1 for shikimate (pH 10.0, 30°C) [Schoepe 2008]; 30.1 s-1 for shikimate (30°C, pH 7.5) [Höppner 2013]; 43.7 s-1 for NAD+ (30°C, pH 7.5) [Höppner 2013]; 50.8 s-1 for L-quinate (30°C, pH 7.5) [Höppner 2013]; 61.1 s-1 for NAD+ (30°C, pH 7.5) [Höppner 2013]; 104.9 s-1 for L-quinate (30°C, pH 9.0-9.5) [Höppner 2013]; 205.8 s-1 for NAD+ (30°C, pH 10.0-10.5, cosubstrate: shikimate) [Höppner 2013]; 214.1 s-1 for shikimate (30°C, pH 10.0-10.5) [Höppner 2013]; 223.1 s-1 for NAD+ (30°C, pH 9.0-9.5, cosubstrate: quinate) [Höppner 2013]
kcat/KM in Corynebacterium glutamicum: 3.1 mM-1 s-1 for shikimate (30°C, pH 7.5) [Höppner 2013]; 4.2 mM-1 s-1 for shikimate (30°C, pH 10.0-10.5) [Höppner 2013]; 33.3 mM-1 s-1 for L-quinate (30°C, pH 7.5) [Höppner 2013]; 44.05 mM-1 s-1 for L-quinate (30°C, pH 9.0-9.5) [Höppner 2013]; 71.6 mM-1 s-1 for NAD+ (30°C, pH 7.5) [Höppner 2013]; 329.1 mM-1 s-1 for NAD+ (30°C, pH 7.5) [Höppner 2013]; 464.7 mM-1 s-1 for NAD+ (30°C, pH 10.0-10.5, cosubstrate: shikimate) [Höppner 2013]; 826.6 mM-1 s-1 for NAD+ (30°C, pH 9.0-9.5, cosubstrate: quinate) [Höppner 2013]
Subunits in Corynebacterium glutamicum: seconfdary and tertiary enzyme structures, the enzyme is composed of two alphabetaalpha domains containing two discontinuous segments, Asp22-Asn127 and Gly287-Leu302, overview [Schoepe 2008]
pH optimum in Corynebacterium glutamicum: 9 (quinate dehydrogenase activity) [Schoepe 2008]; 10 (shikimate dehydrogenase activity) [Schoepe 2008]; 9-9.5 (substrate: L-quinate) [Höppner 2013]; 10-10.5 (substrate: shikimate) [Höppner 2013]
Temperature optimum in Corynebacterium glutamicum: 30 °C (assay at) [Schoepe 2008, Höppner 2013]
Crystal structure in Corynebacterium glutamicum: NAD+-dependent enzyme, X-ray diffraction structure determination and anaylsis at 1.64-8.0 A resolution, molecular replacement method, modelling of the ternary complexes, overview [Schoepe 2008]; vapor diffusion sitting-drop method at 20°C. Atomic resolution crystal structures of the enzyme in different functional states: with bound NAD+ (binary complex) and as ternary complexes with NADH plus either shikimate or quinate [Höppner 2013]
Cloning in Corynebacterium glutamicum: expression in Escherichia coli [Höppner 2013]
Names used in Corynebacterium glutamicum: the enzyme belongs to a functional class of the shikimate/quinate dehydrogenase family [Schoepe 2008]; NAD+-dependent QDH [Schoepe 2008]; NAD+-dependent quinate dehydrogenase [Schoepe 2008]; cgl0424 [Höppner 2013]; CglQSDH [Höppner 2013]; quinate/shikimate dehydrogenase (the enzyme also shows activity with shikimate) [Höppner 2013]

Protein in Vigna radiata var. radiata: mung bean [Gamborg 1966]; studied in [Kang 1994, Kang 1993]
Natural substrates and products in Vigna radiata var. radiata: 3-dehydroquinate + NADH <=> quinate + NAD+ [Kang 1993]; quinate + NAD+ <=> 5-dehydroquinate + NADH + H+ [Kang 1993]
Substrates and products in Vigna radiata var. radiata: quinate + NAD+ <=> 5-dehydroquinate + NADH + H+ [Gamborg 1966]; quinic acid + NAD(P)+ -> dehydroquinic acid + NAD(P)H + H+ [Kang 1993]
Cofactors in Vigna radiata var. radiata: NAD+ (specific for NAD+) [Gamborg 1966]; NADH (specific for NAD+) [Gamborg 1966]; NAD+ (can also utilize NADP+/NADPH) [Kang 1993]; NADH (can also utilize NADP+/NADPH) [Kang 1993]
Metals and ions in Vigna radiata var. radiata: no metal ion requirement [Gamborg 1966]
Activators (+) in Vigna radiata var. radiata: Aromatic amino acids (slightly increased quinate oxidation) [Kang 1993]; erythrose 4-phosphate (erythrose 4-phosphate plus phosphoenolpyruvate increase quinate oxidizing activity by 25%) [Kang 1993]; phosphoenolpyruvate (erythrose 4-phosphate plus phosphoenolpyruvate increase quinate oxidizing activity by 25%) [Kang 1993]
Inhibitors (-) in Vigna radiata var. radiata: 3-Hydroxybenzoic acid [Gamborg 1966]; 5-dehydroquinic acid [Gamborg 1966]; Borate [Gamborg 1966]; CuSO4 [Gamborg 1966]; molybdate [Gamborg 1966]; p-chloromercuribenzoate [Gamborg 1966]; sulfhydryl inhibitors [Gamborg 1966]; Aromatic amino acids (inhibit reduction of dehydroquinate) [Kang 1993]; shikimic acid (competitive inhibition) [Kang 1993]
KM in Vigna radiata var. radiata: 0.009 mM for NADH [Kang 1993]; 0.047 mM for 3-dehydroquinate [Kang 1993]; 0.05 mM for NAD+ [Kang 1993]; 0.12 mM for NADPH [Kang 1993]; 0.37 mM for quinate [Kang 1993]; 0.45 mM for 3-dehydroquinate [Kang 1993]; 0.7 mM for NADP+ [Kang 1993]; 3 mM for quinate [Kang 1993]
Specific activity in Vigna radiata var. radiata: 29.99 µmol/min/mg [Kang 1993]
Source tissue in Vigna radiata var. radiata: seedling [Kang 1993]
Subunits in Vigna radiata var. radiata: trimer (3 * 55000, SDS-PAGE) [Kang 1993]
Molecular weight in Vigna radiata var. radiata: 55000 Da (3 * 55000, SDS-PAGE) [Kang 1993]; 160000 Da (gel filtration) [Kang 1993]
pH optimum in Vigna radiata var. radiata: 9.6 [Gamborg 1966]
Temperature optimum in Vigna radiata var. radiata: 30 °C (assay at) [Gamborg 1966]
Storage in Vigna radiata var. radiata: -20°C, pH 7.5, several weeks [Gamborg 1966]
Purification in Vigna radiata var. radiata: to homogenity [Kang 1993]

Protein in Eucalyptus camaldulensis: A0A5H2WXM2, A0A5H2X0F8 [Tahara 2020]
Natural substrates and products in Eucalyptus camaldulensis: L-quinate + NAD+ <=> 3-dehydroquinate + NADH + H+ [Tahara 2020]
Substrates and products in Eucalyptus camaldulensis: L-quinate + NADP+ <=> 3-dehydroquinate + NADPH + H+ (low activity) [Tahara 2020]; product analysis by GC-MS [Tahara 2020]
Cofactors in Eucalyptus camaldulensis: NAD+ [Tahara 2020]; NADH [Tahara 2020]
KM in Eucalyptus camaldulensis: 0.0537 mM for NAD+ (pH 9.0, 30°C, EcDQD/SDH4a, quinate oxidation) [Tahara 2020]; 0.102 mM for NADH (pH 7.5, 30°C, EcDQD/SDH4a, quinate formation) [Tahara 2020]; 0.164 mM for L-quinate (pH 9.0, 30°C, EcDQD/SDH4a, quinate oxidation) [Tahara 2020]; 1.4 mM for 3-dehydroquinate (pH 7.5, 30°C, EcDQD/SDH4a, quinate formation) [Tahara 2020]
kcat in Eucalyptus camaldulensis: 127 s-1 for L-quinate (pH 9.0, 30°C, EcDQD/SDH4a, quinate oxidation) [Tahara 2020]; 139 s-1 for NAD+ (pH 9.0, 30°C, EcDQD/SDH4a, quinate oxidation) [Tahara 2020]; 281 s-1 for 3-dehydroquinate (pH 7.5, 30°C, EcDQD/SDH4a, quinate formation) [Tahara 2020]; 298 s-1 for NADH (pH 7.5, 30°C, EcDQD/SDH4a, quinate formation) [Tahara 2020]
kcat/KM in Eucalyptus camaldulensis: 200.7 mM-1 s-1 for 3-dehydroquinate (pH 7.5, 30°C, EcDQD/SDH4a, quinate formation) [Tahara 2020]; 774.4 mM-1 s-1 for L-quinate (pH 9.0, 30°C, EcDQD/SDH4a, quinate oxidation) [Tahara 2020]; 2588.5 mM-1 s-1 for NAD+ (pH 9.0, 30°C, EcDQD/SDH4a, quinate oxidation) [Tahara 2020]; 2921.6 mM-1 s-1 for NADH (pH 7.5, 30°C, EcDQD/SDH4a, quinate formation) [Tahara 2020]
Function in Eucalyptus camaldulensis: evolution (plant SDH enzymes are fused to dehydroquinate dehydratases (DQDs, EC 4.2.1.10) to form bifunctional DQD/SDH enzymes. The DQD activity is observed for EcDQD/SDH1, 2, and 3, but not for EcDQD/SDH4a. Among the active enzymes, EcDQD/SDH1 exhibits the highest DQD activity, followed by EcDQD/SDH2 (about 50% of the EcDQD/SDH1 activity) and EcDQD/SDH3 (about 5% of the EcDQD/SDH1 activity). For shikimate formation from 3-DHS as well as shikimate oxidation to 3-DHS, measurable catalytic activities are detected for EcDQD/SDH1-3, but the activities of EcDQD/SDH2 and 3 are less than 20% of those of EcDQD/SDH1. Regarding the cofactor, EcDQD/SDH1-3 have a clear preference for NADPH/NADP+ over NADH/ NAD+. In contrast, EcDQD/SDH4a and b lack shikimate formation activity. For the reverse reaction, the conversion of shikimate to 3-DHS, EcDQD/SDH4a and b display low enzymatic activity with a preference for NAD+ as the cofactor. Both EcDQD/SDH2 and 3 exhibit relatively high gallate formation activity, in contrast to the low activity of EcDQD/SDH1. The preferred cofactor in this reaction is NADP+. The reversible quinate formation from 3-DHQ is catalyzed only by EcDQD/SDH4a/b, with NADH/NAD+ as the preferred cofactor. The reaction specificity of EcDQD/SDH4a confirms the sequence-based prediction that EcDQD/SDH4a is a functional QDH enzyme. This enzyme should be renamed EcQDHa and its closest relative, EcDQD/SDH4b, should be renamed EcQDHb. The EcDQD/SDH4a and EcDQD/SDH4b genes may represent allelic variants encoding enzymes with 99.2% amino acid identity) [Tahara 2020]
Source tissue in Eucalyptus camaldulensis: leaf (highest expression level) [Tahara 2020]; comparison of EcDQD/SDH, UGT84A25a/b, and UGT84A26a/b expression patterns in Eucalyptus camaldulensis, relative EcDQD/SDH mRNA levels in the leaves, stems, and roots are plotted against the relative UGT84A25a/b and UGT84A26a/b mRNA levels in the same samples, and determination of concentrations of the metabolites in the different tissues, overview [Tahara 2020]; root [Tahara 2020]; stem (lowest expression level) [Tahara 2020]
pH optimum in Eucalyptus camaldulensis: 7.5 (quinate formation activity) [Tahara 2020]; 9 (quinate oxidation) [Tahara 2020]
Temperature optimum in Eucalyptus camaldulensis: 30 °C (assay at) [Tahara 2020]
Cloning in Eucalyptus camaldulensis: gene EcDQD/SDH4a, DNA and amino acid sequence determination and analysis, phylogenetic analysis, recombinant expression of GST-tagged enzyme in Escherichia coli strain BL21-CodonPlus(DE3)-RIL, quantitative real-time RT-PCR enzyme expression analysis [Tahara 2020]; gene EcDQD/SDH4b, DNA and amino acid sequence determination and analysis, phylogenetic analysis, recombinant expression of GST-tagged enzyme in Escherichia coli strain BL21-CodonPlus(DE3)-RIL, quantitative real-time RT-PCR enzyme expression analysis [Tahara 2020]
Purification in Eucalyptus camaldulensis: recombinant GST-tagged enzyme from Escherichia coli strain BL21-CodonPlus(DE3)-RIL by glutathione affinity chromatography and tag cleavage through thrombin [Tahara 2020]
Names used in Eucalyptus camaldulensis: QDH [Tahara 2020]; quinate dehydrogenase [Tahara 2020]

Protein in Aspergillus niger: bifunctional enzyme: quinate (shikimate) dehydrogenase, different from EC 1.1.1.25 [Cain 1972a]; studied in [Cain 1972b]
Natural substrates and products in Aspergillus niger: L-quinate + NAD+ <=> 3-dehydroquinate + NADH + H+ [Cain 1972a]; addition of either shikimate or quinate to the assay does not increase the reaction rate when the other substrate is present alone [Cain 1972a]; shikimate + NAD+ <=> 3-dehydroshikimate + NADH + H+ [Cain 1972a]; L-quinate + NAD+ <=> 5-dehydroquinate + NADH + H+ [Cain 1972b]; the enzyme is involved in the quinate and shikimate metabolism, regulation, overview [Cain 1972b]; shikimate + NAD+ <=> 5-dehydroshikimate + NADH + H+ [Cain 1972b]
Substrates and products in Aspergillus niger: the bifunctional enzyme shows quinate and shikimate dehydrogenase activities [Cain 1972a]; quinate + NAD+ -> 5-dehydroquinate + NADH + H+ [Cain 1972a]; shikimate + NAD+ -> ? [Cain 1972a]; the bifunctional enzyme shows quinate and shikimate dehydrogenase activities, interconversion of 5-dehydroquinate and 5-dehydroshikimate by dehydroquinase, EC 4.2.1.10, favouring 5-dehydroshikimate formation [Cain 1972b]
Cofactors in Aspergillus niger: no activity with NADP(H) [Cain 1972a]; NAD+ [Cain 1972a, Cain 1972b]; NADH [Cain 1972a, Cain 1972b]
Inhibitors (-) in Aspergillus niger: chloromercuribenzene 4-sulfonate (inhibits both activities of the enzyme) [Cain 1972a]; the enzyme is strongly repressed by D-glucose [Cain 1972a]
KM in Aspergillus niger: 0.031 mM for NAD+ [Cain 1972a]; 0.26 mM for NAD+ (+ quinate) [Cain 1972a]; 0.32-0.37 mM for quinate [Cain 1972a]; 0.42 mM for NAD+ (+ shikimate) [Cain 1972a]; 6.25 mM for quinate [Cain 1972a]; 11.5 mM for shikimate [Cain 1972a]
Source tissue in Aspergillus niger: mycelium (D-glucose-grown) [Cain 1972b]
Variants in Aspergillus niger: enzyme knockout results in loss of the ability to grow on quinate and/or shikimate [Cain 1972a]
Molecular weight in Aspergillus niger: 23000 Da (gel filtration) [Cain 1972a]
pH optimum in Aspergillus niger: different pH optima for shikimate and quinate [Cain 1972a]
Thermal stability in Aspergillus niger: 47 °C (inactivation, kinetics vary in presence of quinate or shikimate, respectively) [Cain 1972a]
Purification in Aspergillus niger: separation from NADP+-linked shikimate dehydrogenase, EC 1.1.1.25, gel filtration [Cain 1972a]
Names used in Aspergillus niger: quinate dehydrogenase [Cain 1972a, Cain 1972b]

Protein in Neurospora crassa: bifunctional enzyme: quinate (shikimate) dehydrogenase [Barea 1978]
Natural substrates and products in Neurospora crassa: quinate + NAD+ -> 5-dehydroquinate + NADH + H+ (first reaction in inducible quinic acid catabolic pathway) [Barea 1978]
Substrates and products in Neurospora crassa: quinate + NAD+ -> 5-dehydroquinate + NADH + H+ [Barea 1978]; shikimate + NAD+ -> ? [Barea 1978]
Cofactors in Neurospora crassa: NAD+ (specific for NAD+) [Barea 1978]; NADH (specific for NAD+) [Barea 1978]
Activators (+) in Neurospora crassa: dithiothreitol [Barea 1978]
Inhibitors (-) in Neurospora crassa: p-chloromercuribenzoate [Barea 1978]
KM in Neurospora crassa: 0.32-0.37 mM for quinate [Barea 1978]; 1.18 mM for shikimate [Barea 1978]
Specific activity in Neurospora crassa: 86.87 µmol/min/mg [Barea 1978]
Source tissue in Neurospora crassa: mycelium [Barea 1978]
Subunits in Neurospora crassa: monomer (1 * 41000, SDS-PAGE in presence of urea or electrophoresis in presence of cetyltrimethyl ammonium bromide) [Barea 1978]
Molecular weight in Neurospora crassa: 41000 Da (1 * 41000, SDS-PAGE in presence of urea or electrophoresis in presence of cetyltrimethyl ammonium bromide) [Barea 1978]; 42000 Da (sucrose density gradient centrifugation) [Barea 1978]
pH stability in Neurospora crassa: 7.5 (-20°C, highest stability) [Barea 1978]
Thermal stability in Neurospora crassa: 40 °C (half-life of unprotected enzyme: 20 min, 180 min in presence of NaCl, completely stable in presence of quinate, shikimate or NADH) [Barea 1978]
Stability in Neurospora crassa: high ionic strength, such as 0.1 M (NH4)2SO4, NaCl or phosphate buffer or the presence of 0.1 M quinate or shikimate protects against thermal inactivation [Barea 1978]
Storage in Neurospora crassa: -20°C, 0.1 M NaCl, half-life 40 days [Barea 1978]
Purification in Neurospora crassa: bifunctional enzyme: quinate (shikimate) dehydrogenase [Barea 1978]

Protein in Actinidia deliciosa: studied in [Marsh 2009]
Natural substrates and products in Actinidia deliciosa: quinic acid + NAD(P)+ <=> dehydroquinic acid + NAD(P)H + H+ [Marsh 2009]
Cofactors in Actinidia deliciosa: NAD+ [Marsh 2009]; NADP+ [Marsh 2009]
KM in Actinidia deliciosa: 0.3 mM for quinic acid (purification step Q1 HiTrapQ, cofactor NAD+) [Marsh 2009]; 0.3 mM for quinic acid (purification step Q2 HiTrapQ, cofactor NADP+) [Marsh 2009]; 0.5 mM for quinic acid (purification step Q1 HiTrapQ, cofactor NADP+) [Marsh 2009]; 0.8 mM for quinic acid (purification step unbound to HiTrapQ, cofactor NADP+) [Marsh 2009]; 1.9 mM for quinic acid (purification step Q2 HiTrapQ, cofactor NAD+) [Marsh 2009]; 10.9 mM for quinic acid (purification step unbound to HiTrapQ, cofactor NAD+) [Marsh 2009]
Specific activity in Actinidia deliciosa: quinate dehydrogenase activity is highest early in fruit development and declines in older fruit [Marsh 2009]
Source tissue in Actinidia deliciosa: fruit [Marsh 2009]
pH optimum in Actinidia deliciosa: 10 (activity assay) [Marsh 2009]
Purification in Actinidia deliciosa: partial from young kiwifruit by extraction and chromatography on Superdex G75 and HiTrapQ columns [Marsh 2009]
Names used in Actinidia deliciosa: QDH [Marsh 2009]; quinate dehydrogenase [Marsh 2009]

Protein in Daucus carota: carrot [Graziana 1983, Ossipov 2000]
Natural substrates and products in Daucus carota: 3-dehydroquinate + NADH <=> quinate + NAD+ [Graziana 1983, Ossipov 2000]; quinate + NAD+ <=> 5-dehydroquinate + NADH + H+ [Graziana 1983, Ossipov 2000]
Substrates and products in Daucus carota: quinate + NAD+ -> 5-dehydroquinate + NADH + H+ [Graziana 1983]
Cofactors in Daucus carota: NAD+ (utilizes like all young tissues of coniferous preferably NADP+/NADPH) [Ossipov 2000]; NADH (utilizes like all young tissues of coniferous preferably NADP+/NADPH) [Ossipov 2000]
Source tissue in Daucus carota: cell suspension culture [Graziana 1983]
Subunits in Daucus carota: dimer (1 * 40000 + 1 * 60000-63000, SDS-PAGE) [Graziana 1983]
Molecular weight in Daucus carota: transfer of carrot enzyme from dark to light conditions shifts MW from 42000 Da to 110000 Da, probably due to association of a regulatory subunit which may be a calciprotein [Graziana 1983]; 40000 Da (1 * 40000 + 1 * 60000-63000, SDS-PAGE) [Graziana 1983]; 110000 Da (gel filtration) [Graziana 1983]

Protein in Populus trichocarpa: studied in [Carrington 2018]
Natural substrates and products in Populus trichocarpa: L-quinate + NAD+ <=> 3-dehydroquinate + NADH + H+ [Carrington 2018]
Cofactors in Populus trichocarpa: NAD+ [Carrington 2018]; NADH [Carrington 2018]
KM in Populus trichocarpa: Michaelis-Menten kinetics [Carrington 2018]
Function in Populus trichocarpa: evolution (the enzyme belongs to the QDH family, phylogenetic reconstruction of the SDH/QDH gene family across land plants, overview. SDH and QDH belong to the same gene family, which diverged into two phylogenetic clades after a defining gene duplication just prior to the angiosperm/gymnosperm split. Non-seed plants that diverged before this duplication harbour only a single gene of this family. Extant representatives from the chlorophytes (Chlamydomonas reinhardtii), bryophytes (Physcomitrella patens) and lycophytes (Selaginella moellendorfii) encoded almost exclusively SDH activity in vitro. A reconstructed ancestral sequence representing the node just prior to the gene duplication also encoded SDH activity. Quinate dehydrogenase activity was gained only in seed plants following gene duplication. Quinate dehydrogenases of gymnosperms, e.g. Pinus taeda, may be reminiscent of an evolutionary intermediate since they encode equal SDH and QDH activities. The second copy in Pinus taeda maintains specificity for shikimate similar to the activity found in the angiosperm SDH sister clade. The codon for a tyrosine residue within the active site displays a signature of positive selection at the node defining the QDH clade, where it changed to a glycine. Replacing the tyrosine with a glycine in a highly shikimate-specific angiosperm SDH is sufficient to gain some QDH function. Thus, very few mutations are necessary to facilitate the evolution of QDH genes. The two proteins from Pinus taeda are chosen to represent the post-duplication SDH and QDH clades from gymnosperms. The single-copy genes from Selaginella moellendorffii, Physcomitrella patens and Chlamydomonas reinhardtii are selected to represent the pre-duplication lycopod, bryophyte and green algal clades, respectively. Thr381 is conserved in most members across all SDH clades but was replaced under positive selection by Gly in the branch leading into the seed plant QDH clade) [Carrington 2018]; metabolism (link between reactions catalysed by the shikimate pathway enzyme dehydroquinate dehydratase (DQD)/shikimate dehydrogenase (SDH) and quinate dehydrogenase (QDH) involved in quinate metabolism. Shikimate is produced from dehydroquinate via a two-step reaction and subsequently channelled to downstream reactions in the pathway. Quinate is reversibly formed from a side branch of the shikimate pathway from dehydroquinate and may be converted to more structurally complex secondary metabolites or to dehydroquinate to fuel the shikimate pathway) [Carrington 2018]
Cloning in Populus trichocarpa: gene QDH2, phylogenetic analysis [Carrington 2018]
Names used in Populus trichocarpa: PoptrQDH2 [Carrington 2018]; QDH [Carrington 2018]; QDH2 [Carrington 2018]

Protein in Actinidia chinensis: studied in [Marsh 2009]
Natural substrates and products in Actinidia chinensis: quinic acid + NAD(P)+ <=> dehydroquinic acid + NAD(P)H + H+ [Marsh 2009]
Cofactors in Actinidia chinensis: NAD+ [Marsh 2009]; NADP+ [Marsh 2009]
Specific activity in Actinidia chinensis: quinate dehydrogenase activity is highest early in fruit development abd declines in older fruit [Marsh 2009]
Source tissue in Actinidia chinensis: fruit [Marsh 2009]; fruit (quinate dehydrogenase activity is at a maximum around the time of greatest quinic acid accumulation in the early stages (less than 60 days after anthesis) of fruit development. It declines markedly in late fruit development, and is higher in species that accumulate the largest amounts of quinic acid (Actinidia chinensis and Actinidia deliciosa)) [Marsh 2009]
pH optimum in Actinidia chinensis: 10 (activity assay) [Marsh 2009]
Names used in Actinidia chinensis: QDH [Marsh 2009]; quinate dehydrogenase [Marsh 2009]

Protein in Pinus taeda: studied in [Ossipov 2000]
Substrates and products in Pinus taeda: quinic acid + NAD(P)+ -> dehydroquinic acid + NAD(P)H + H+ [Ossipov 2000]
KM in Pinus taeda: 0.005 mM for NADPH [Ossipov 2000]; 0.007 mM for NADP+ [Ossipov 2000]; 1 mM for dehydroquinate [Ossipov 2000]; 3.6 mM for quinate [Ossipov 2000]
Specific activity in Pinus taeda: 3453 µmol/min/mg [Ossipov 2000]
Source tissue in Pinus taeda: needle [Ossipov 2000]
Molecular weight in Pinus taeda: 35000 Da (gel filtration) [Ossipov 2000]

Protein in Actinidia arguta: studied in [Marsh 2009]
Natural substrates and products in Actinidia arguta: quinic acid + NAD(P)+ <=> dehydroquinic acid + NAD(P)H + H+ [Marsh 2009]
Cofactors in Actinidia arguta: NAD+ [Marsh 2009]; NADP+ [Marsh 2009]
Specific activity in Actinidia arguta: quinate dehydrogenase activity is highest early in fruit development abd declines in older fruit [Marsh 2009]
Source tissue in Actinidia arguta: fruit [Marsh 2009]
pH optimum in Actinidia arguta: 10 (activity assay) [Marsh 2009]
Names used in Actinidia arguta: QDH [Marsh 2009]; quinate dehydrogenase [Marsh 2009]

Protein in Klebsiella aerogenes: studied in [Davies 1955]
Substrates and products in Klebsiella aerogenes: quinate + NAD+ -> 5-dehydroquinate + NADH + H+ [Davies 1955]
Specific activity in Klebsiella aerogenes: 2.15 µmol/min/mg [Davies 1955]
pH optimum in Klebsiella aerogenes: 9.8 [Davies 1955]
pH range in Klebsiella aerogenes: 8.5-9.8 (at pH 8.5 and 9.8 about 50% of activity maximum) [Davies 1955]
Temperature optimum in Klebsiella aerogenes: 25 °C (assay at) [Davies 1955]
Storage in Klebsiella aerogenes: -15°C, stable for several weeks, 30% loss of activity in 6 months [Davies 1955]

Protein in Streptomyces sp.: diverse number of strains [Grund 1998]
Natural substrates and products in Streptomyces sp.: p-hydroxybenzoate + O2 -> protocatechuic acid + H2O (overview substrate specificity, some strains are using the substrate, some are not) [Grund 1998]; quinate + NAD+ -> 5-dehydroquinate + NADH + H+ [Grund 1998]
Substrates and products in Streptomyces sp.: quinate + NAD+ -> 5-dehydroquinate + NADH + H+ (overview substrate specificity, some strains are using the substrate, some are not) [Grund 1998]
Specific activity in Streptomyces sp.: 3700-6500 µmol/min/mg [Grund 1998]

Protein in Pseudonocardia sp.: studied in [Grund 1998]
Natural substrates and products in Pseudonocardia sp.: p-hydroxybenzoate + O2 -> protocatechuic acid + H2O (overview substrate specificity, some strains are using the substrate, some are not) [Grund 1998]; quinate + NAD+ -> 5-dehydroquinate + NADH + H+ [Grund 1998]
Specific activity in Pseudonocardia sp.: 3700 µmol/min/mg [Grund 1998]

Protein in Corynebacterium glutamicum ATCC 13032: aroE (Q9X5C9) [Höppner 2013]
Natural substrates and products in Corynebacterium glutamicum ATCC 13032: L-quinate + NAD+ <=> 3-dehydroquinate + NADH + H+ (the enzyme is involved in the catabolic quinate metabolism required for the degradation of lignin) [Höppner 2013]
Substrates and products in Corynebacterium glutamicum ATCC 13032: L-quinate + NAD+ <=> 3-dehydroquinate + NADH + H+ (the enzyme also shows activity with shikimate. Clear substrate preference of the enzyme for quinate compared with shikimate both at the pH optimum and in a physiological pH range. The enzyme is strictly NAD(H) dependent) [Höppner 2013]; shikimate + NAD+ <=> 3-dehydroshikimate + NADH + H+ (the enzyme also shows high activity with quinate. Clear substrate preference of the enzyme for quinate compared with shikimate both at the pH optimum and in a physiological pH range. The enzyme is strictly NAD(H) dependent) [Höppner 2013]

Protein in Rhodococcus rhodochrous: studied in [Grund 1998]
Natural substrates and products in Rhodococcus rhodochrous: quinate + NAD+ -> 5-dehydroquinate + NADH + H+ [Grund 1998]
Specific activity in Rhodococcus rhodochrous: 4800 µmol/min/mg [Grund 1998]

References:
[Barea 1978] Barea, J.L.; Giles, N.H. Purification and characterization of quinate (shikimate) dehydrogenase, an enzyme in the inducible quinic acid catabolic pathway of Neurospora crassa (1978), Biochim. Biophys. Acta, 524, 1-14.
[Cain 1972a] Cain, R.B. The identity of shikimate dehydrogenase and quinate dehydrogenase in Aspergillus niger (1972), Biochem. J., 127, 15P.
[Gamborg 1966] Gamborg, O.L. Aromatic metabolism in plants III. Quinate dehydrogenase from mung bean cell suspension cultures (1966), Biochim. Biophys. Acta, 128, 483-491.
[Graziana 1983] Graziana, A.; Ranjeva, R.; Salimath, B.P.; Boudet, A.M. The reversible association of quinate:NAD+ oxidoreductase from carrot cells with a putative regulatory subunit depends on light conditions (1983), FEBS Lett., 163, 306-311.
[Davies 1955] Davies, B.D.; Gilvarg, C.; Mitsuhyshi, S. Enzymes of aromatic biosynthesis C. quinic dehydrogenase from Aerobacter aerogenes (1955), Methods Enzymol., 2, 307-311.
[Kang 1994] Kang, X.; Neuhaus, E.; Scheibe, R. Subcellular localization of quinate: oxidoreductase from Phaseolus mungo L. sprouts (1994), Z. Naturforsch. C, 49, 415-420.
[Grund 1998] Grund, E.; Kutzner, H.J. Utilization of quinate and p-hydroxybenzoate by actinomycetes: key enzymes and taxonomic relevance (1998), J. Basic Microbiol., 38, 241-255.
[Ossipov 2000] Ossipov, V.; Bonner, C.; Ossipova, S.; Jensen, R. Broad-specificity quinate (shikimate) dehydrogenase from Pinus taeda needles (2000), Plant Physiol., 38, 923-928.
[Kang 1993] Kang, X.; Scheibe, R. Purification and characterization of the quinate: oxidoreductase from Phaseolus mungo sprouts (1993), Phytochemistry, 33, 769-773.
[Schoepe 2008] Schoepe, J.; Niefind, K.; Schomburg, D. 1.6 A structure of an NAD(+)-dependent quinate dehydrogenase from Corynebacterium glutamicum (2008), Acta Crystallogr. Sect. D, 64, 803-809.
[Cain 1972b] Cain, R.B. Metabolism of shikimate and quinate by Aspergillus niger and its regulation (1972), Biochem. J., 127, 15P-16P.
[Marsh 2009] Marsh, K.; Boldingh, H.; Shilton, R.; Laing, W. Changes in quinic acid metabolism during fruit development in three kiwifruit species (2009), Funct. Plant Biol., 36, 463-470.
[Höppner 2013] Höppner, A.; Schomburg, D.; Niefind, K. Enzyme-substrate complexes of the quinate/shikimate dehydrogenase from Corynebacterium glutamicum enable new insights in substrate and cofactor binding, specificity, and discrimination (2013), Biol. Chem., 394, 1505-1516.
[Carrington 2018] Carrington, Y.; Guo, J.; Le, C.H.; Fillo, A.; Kwon, J.; Tran, L.T.; Ehlting, J. Evolution of a secondary metabolic pathway from primary metabolism shikimate and quinate biosynthesis in plants (2018), Plant J., 95, 823-833 .
[Tahara 2020] Tahara, K.; Nishiguchi, M.; Funke, E.; Miyazawa, S.I.; Miyama, T.; Milkowski, C. Dehydroquinate dehydratase/shikimate dehydrogenases involved in gallate biosynthesis of the aluminum-tolerant tree species Eucalyptus camaldulensis (2020), Planta, 253, 3 .